MNXR206348: reaction in the MetaNetX namespace

Reaction: Protoheme (MNXM1582975) [side 1] = Protoheme (MNXM1582975) [side 2]
Mass and charge balanced. Transport between compartments.
Compounds:
- Protoheme (MNXM1582975; vmhM:pheme), C34H32FeN4O4, charge 0, SMILES C=CC1=C2/C=C3\N=C(/C=C4\N=C(/C=C5[N-]C(=C\C(=C1C)N2)/C(C=C)=C\5C)C(C)=C4CCC(=O)[O-])C(CCC(=O)O)=C3C.[Fe+2]

The same reaction in each source database:
- VMH PHEMEe: Protoheme [cytosol] => Protoheme [extracellular]
- VMH PHEMEt: Protoheme [extracellular] => Protoheme [cytosol]
- VMH PHEMEtex: Protoheme [extracellular] => Protoheme [periplasm]
- VMH PHEMEtm: Protoheme [mitochondrion] => Protoheme [cytosol]
